Cochliobolus sativus Drug Metabolism (SMP0128302)

Organism: Homo sapiens
Category: Metabolic

Compounds and other labels in the diagram
Amino acids; Protein